Organism: Arabidopsis thaliana
Source: PlantGSEA

Genes (11):
CYP71A12 CYP71A13 CYP71A14 CYP71A15 CYP71A16 CYP71A18 CYP71A19 CYP71A20 CYP79B2 CYP79B3 PAD3

Set: CAMALEXIN_BIOSYNTHESIS
camalexin biosynthesis
Collection: other
